Causal activity model. Organism: Saccharomyces cerevisiae S288C.

1. myosin V binding, enabled by PEA2 [PMID 33656555]
   input: MYO2 [PMID 33656555]
   occurs in: site of polarized growth [PMID 33656555]
   part of: establishment of cell polarity [PMID 33656555]

Gene products: MYO2, PEA2

Model: enabled by PEA2 Scer